Pathway figure: Mechanistic pathway for the NHC-catalyzed Stetter–Aldol–Michael reaction
Paper: PMC5355963
